Pathway figure: Steps of miRNA biogenesis and functionThe figure illustrates several steps involved in miRNA biogenesis
Paper: MicroRNA chemical modifications in post-transcriptional gene silencing and human diseases. Amin Alaei, et al. Mol Ther Nucleic Acids. 2025 Dec 09;36(4). PMC12744855, F1
Text mining of the figure suggests these Homo sapiens genes: DGCR8, DROSHA, XPO5, TNRC6A, AGO2, XPO1, IPO8, XRN1, DCP2

Caption: Steps of miRNA biogenesis and functionThe figure illustrates several steps involved in miRNA biogenesis. The process begins in the nucleus, where RNA polymerase II transcribes the miRNA gene to produce pri-miRNA. (A) In the canonical pathway, the pri-miRNA is then processed by the Drosha-DGCR8 complex into pre-miRNA, which is exported to the cytoplasm by XPO5. (B) In the non-canonical pathway, the pri-miRNA is then processed to pre-miRNA through the spliceosome and exported to the cytoplasm via XPO1.222 (C) In the cytoplasm, the pre-miRNA is further cleaved by Dicer, in association with Trans-activation response (TAR) RNA-binding protein (TRBP), to form the miRNA duplex. The miRNA duplex is then loaded onto the AGO protein, where one strand (the guide strand) is retained, and the other is degraded, resulting in miRISC construction. In general, the miRISC attaches to target mRNAs to promote translational repression, likely by disrupting the eIF4F complex. Subsequently, GW182 family proteins associated with AGO attract the poly(A)-deadenylases PAN2/3 and CCR4-NOT. PAN2/3 begins the deadenylation process, while the CCR4-NOT complex finalizes it, resulting in the removal of the m7G cap from the target mRNA by the decapping machinery. The decapped mRNA can then be subjected to 5′-3′ degradation by the exoribonuclease XRN1.223 (D) AGO2, along with another miRNA-associated protein known as FXR1, is associated with AREs located in the 3′ UTR to facilitate translation. This process depends on AGO2 and FXR1 instead of GW182.224 (E) cRISC, connected to some other factor, including TNRC6A, TARBP2, and DICER1, can enter the nucleus through XPO1 or IPO8. TRNC6A serves as a guiding protein in this mechanism. The nRISC has a composition that resembles the cRISC, but it may also exist solely as an AGO2-miRNA complex (data not shown). The nRISC complex might associate with additional nuclear factors, or the Argonaute protein could form a separate multi-protein complex (e.g., RNA-induced transcriptional silencing (RITS); data not shown). The nRISC interacts with corresponding nuclear transcripts, resulting in the deterioration of transcripts, or (F) AGO is capable of recruiting transcription factors and epigenetic enzymes to a gene’s promoter region, including CMPs, histone demethylases, and histone methyltransferases, to begin the process of histone modification and enhance gene transcription. On the other hand, after the transport of miRNA into the nuclei, AGO proteins assemble inhibitory complexes at the promoter region targeted by the miRNA, which mainly consists of RISC (including AGO and DICER1 proteins), polycomb group (PcG) components (YY1, EZH2, and SUZ12; data not shown), CMPs, and histone deacetylase. This interaction enables the protein inhibitor complex to approach the targeted promoter region more closely, leading to an increase in H3K27me3 modifications and a reduction in H3K4me3 modifications, thereby altering the chromatin structure and creating a non-permissive transcriptional environment.225,226 XPO5, exportin 5; XPO1, exportin 1; TRBP, transactivation response element RNA-binding protein; AGO, Argonaut; eIF4F, eukaryotic initiation factor 4F; CCR4-NOT, carbon catabolite repression 4-negative on TATA-less; XRN1, 5′-3′ exoribonuclease 1; FXR1, fragile X mental retardation-related protein 1; AREs, AU-rich elements; cRISC, cytoplasmic RISC; TRNC6A, trinucleotide repeat-containing adaptor 6A; nRISC, nuclear RISC; RIST, RNA-induced initiation of transcriptional silencing; CMP, chromatin-modifying proteins
